Genistein
Chrysemys picta, Comparative Toxicogenomics Database, MeSH D019833

Interactions in context:
- Genistein binds to and results in increased activity of ESR1 protein (PMID 33049310)
